Relations of Homo sapiens FAM74A4 in Comparative Toxicogenomics Database, through Pathway Commons

FAM74A4 is affected by propofol [PMID 35238236].